nitrate reduction II (assimilatory)

Source: MetaCyc pathway diagram

Processes:
1. NADH + nitrate + H+ => nitrite + H2O + NAD+
   catalysed by: assimilatory nitrate reductase (NADH)
2. 8 H+ + 6 a reduced ferredoxin [iron-sulfur] cluster + nitrite => ammonium + 2 H2O + 6 an oxidized ferredoxin [iron-sulfur] cluster
   catalysed by: NirA (needs or is activated by siroheme) (inhibited by cyanate, carbamoyl phosphate)
3. glu + ATP + ammonium => ADP + H+ + phosphate + gln
   catalysed by: GlnN; glutamine synthetase; glutamine synthetase, type IV; glutamine synthetase, type II; GlnA (needs or is activated by Mn2+) (inhibited by gly, CTP, D-glucosamine 6-phosphate, L-methionine-D,L-sulphoximine, L-phosphinothricin, carbamoyl phosphate, AMP, D,L- γ-hydroxyphosphinothricin, trp, ser, D,L-α-methylphosphinothricin, his, 2-amino-3-(phosphomethylphosphinyl)propanoate, ala, γ-methylphosphinothricin, D,L-cyclohexanephosphinothricin); GS1; GluN; glutamine synthetase, type II (octamer); GlnT; glutamine synthetase, type II (tetramer); GlnA

Identifier: PWY-381
